Reaction: D-galactose (MNXM1108176) + a non galactosylated galactose acceptor (MNXM96280) = a beta-D-galactoside (MNXM90688) + H2O (WATER)
Not balanced or not checked.
Compounds:
- D-galactose (MNXM1108176; chebi:4139), C6H12O6, charge 0, SMILES OC[C@H]1OC(O)[C@H](O)[C@@H](O)[C@H]1O
- a non galactosylated galactose acceptor (MNXM96280; metacycM:Non-Galactosylated-Galactose-Acceptors), H4O*, charge 0, SMILES [H]O[*]([H])([H])[H]
- a beta-D-galactoside (MNXM90688; chebi:28034), C6H11O6*, charge 0, SMILES [*]O[C@@H]1O[C@H](CO)[C@H](O)[C@H](O)[C@H]1O
- H2O (WATER; mnx:WATER), H2O, charge 0, SMILES [H]O[H]

The same reaction in each source database:
- MetaCyc: a beta-D-galactoside + H2O => a non galactosylated galactose acceptor + D-galactopyranose

Names: beta-galactosidase
EC numbers: 3.2.1.23 (beta-galactosidase)
Source identifiers: MetaCyc 3.2.1.23-RXN
MetaNetX MNXR115363
